Dodine: biotransformation pathway (enviPath, EAWAG-SOIL)

The route of degradation of dodine in the laboratory, under aerobic conditions was assessed in a sandy loam soil at 25 ºC (Cooper. et al., 1996), and in a sandy silt loam, clay loam and sand soil at 20 ºC (Lowden P et al, 1997). The results of the experiment conducted with the guanidine labelled dodine show that the a.s. is quickly metabolised in soil and its degradation ultimately resulted in a formation of CO2 without formation of any major metabolite or persistent unextractable residues. Degradation of dodine occurred by fragmentation of the molecule in three parts: dodecane, guanidine and acetic acid. The guanidine and the dodecane chain should be rapidly used by soil microflora. Minor metabolites were detected, but not identified, one of the metabolite should be guanidine that ultimately degrades to CO2. The minor metabolites should be molecules in which the chain length had been reduced (by β-oxidation) or to which additions have been made (e.g. hydroxidation). Both dodine+OH and dodine+CH2 were identified (by mass spectrometry) as minor synthetic impurities in the test material. The results of the experiment conducted with chain labelled dodine show that the dodecyl moiety of the molecule was also ultimately degraded to carbon dioxide. Incorporation of the partially degraded chain resulted in disappearance of parent material at a similar rate to that seen in the guanidine labelled experiments but with a slightly delayed evolution of radiolabelled carbon dioxide. Intermediate metabolites were produced in very small quantities and were themselves degraded without a build up of residues remaining associated with the soil.

Transformation steps:
1. CCCCCCCCCCCCNC(=N)N.CC(=O)O => Guanidine (C(=N)(N)N)
2. Dodecane (CCCCCCCCCCCC) => Decanol (CCCCCCCCCCO)
3. Guanidine (C(=N)(N)N) => CO2 (C(=O)=O)
4. Decanol (CCCCCCCCCCO) => CO2 (C(=O)=O)